OptFlux repository model iWV1314: Ergosterol esters metabolism
Organism: an organism that the file does not name
3 reactions and 1 gene.

reaction | equation | compartment | EC | gene rule | PMID
Triglyceride lipase-cholesterol esterase | H2O_H2O + sterol ester_C18H27O2R -> ergosterol_C28H44O + 0.272 palmitate_C16H32O2 + 0.0051 hexadecenoate_C16H29O2 + 0.0304 stearate_C18H36O2 + 0.1534 oleic acid_C18H34O2 + 0.5573 linoleate_C18H32O2 + 0.0404 octadecatrienoic acid_C18H30O2 | cytosol | 3.1.1.13 | AO090020000490 | -
Diacylglycerol - sterol O-acyltransferase | ergosterol_C28H44O + diglycerides_C5H6O5R2 -> 1-monoglycerides_C4H7O4R + sterol ester_C18H27O2R | cytosol | 2.3.1.73 | - | -
Triglyceride lipase-cholesterol esterase | H2O_H2O + sterol ester_C18H27O2R -> free fatty acids + ergosterol_C28H44O | cytosol | 3.1.1.13 | AO090020000490 | -